Organism: Staphylococcus carnosus (strain TM300)

Sub-pathway: D-fructose 6-phosphate from N-acetylneuraminate
Step 1 of 5: N-acetylneuraminate lyase, gene nanA (Sca_2389), UniProt B9DIJ2, EC 4.1.3.3
  aceneuramate = aldehydo-N-acetyl-D-mannosamine + pyruvate [RHEA:23296]
  Location: Cytoplasm
  Function: Catalyzes the reversible aldol cleavage of N-acetylneuraminic acid (sialic acid; Neu5Ac) to form pyruvate and N-acetylmannosamine (ManNAc) via a Schiff base intermediate.
  Evidence for the pathway: by sequence model
Step 3 of 5: N-acetylmannosamine-6-phosphate 2-epimerase, gene nanE (Sca_2392), UniProt B9DIJ5, EC 5.1.3.9
  an N-acyl-D-mannosamine 6-phosphate => an N-acyl-D-glucosamine 6-phosphate [RHEA:23932]
  aldehydo-N-acetyl-D-mannosamine 6-phosphate => N-acetyl-D-glucosamine 6-phosphate [RHEA:25257]
  Evidence for the pathway: by sequence model

Pathway: N-acetylneuraminate degradation (amino-sugar metabolism) in Staphylococcus carnosus (strain TM300).
